MNXR119591: reaction in the MetaNetX namespace

Reaction: scalar-17(25)-en-19-ol (MNXM149190) = (2E,6E,10E,14E)-geranylfarnesol (MNXM29763)
Mass and charge balanced.
Compounds:
- scalar-17(25)-en-19-ol (MNXM149190; chebi:167124), C25H42O, charge 0, SMILES C=C1CC[C@@H]2[C@](C)(CCC3[C@@]4(C)CCCC(C)(C)C4CC[C@]32C)[C@H]1CO
- (2E,6E,10E,14E)-geranylfarnesol (MNXM29763; chebi:167138), C25H42O, charge 0, SMILES CC(C)=CCC/C(C)=C/CC/C(C)=C/CC/C(C)=C/CC/C(C)=C/CO
EC numbers: 5.4.99

The same reaction in each source database:
- MetaCyc RXN-15757: all-trans-geranylfarnesol => scalar-17(25)-en-19-ol
- Rhea 66384: (2E,6E,10E,14E)-geranylfarnesol = scalar-17(25)-en-19-ol
- ModelSEED rxn48411: all-E-geranylfarnesol = scalar-17(25)-en-19-ol
